A mathematical model


Species
- SDHA: symbol species_0; initial 0; Ensembl ENSG00000073578
- a5160: symbol species_1; initial 0
- b3859: symbol species_2; initial 0
- ca5c2: symbol species_3; initial 0
- SDHAF2: symbol species_4; initial 0; Ensembl ENSG00000167985
- cc57d: symbol species_5; initial 0
- SDHAF4: symbol species_6; initial 0; Ensembl ENSG00000154079
- SDHB: symbol species_7; initial 0; Ensembl ENSG00000117118
- SDHA: symbol species_8; initial 0; Ensembl ENSG00000073578
- SDHAF1: symbol species_9; initial 0; Ensembl ENSG00000205138
- SDHB: symbol species_10; initial 0; Ensembl ENSG00000117118
- SDHAF1: symbol species_11; initial 0; Ensembl ENSG00000205138
- a6bf1: symbol species_12; initial 0
- SDHA: symbol species_13; initial 0; Ensembl ENSG00000073578
- SDHC: symbol species_14; initial 0; Ensembl ENSG00000143252
- SDHAF4: symbol species_15; initial 0; Ensembl ENSG00000154079
- SDHA: symbol species_16; initial 0; Ensembl ENSG00000073578
- a707f: symbol species_17; initial 0
- SDHB: symbol species_18; initial 0; Ensembl ENSG00000117118
- SDHAF2: symbol species_19; initial 0; Ensembl ENSG00000167985
- SDHB: symbol species_20; initial 0; Ensembl ENSG00000117118
- SDHD: symbol species_21; initial 0; Ensembl ENSG00000204370
- SDHAF3: symbol species_22; initial 0; Ensembl ENSG00000196636
- SDHAF3: symbol species_23; initial 0; Ensembl ENSG00000196636
- SDHC: symbol species_24; initial 0; Ensembl ENSG00000143252
- SDHAF3: symbol species_25; initial 0; Ensembl ENSG00000196636
- SDHAF1: symbol species_26; initial 0; Ensembl ENSG00000205138
- e4574: symbol species_27; initial 0
- SDHD: symbol species_28; initial 0; Ensembl ENSG00000204370
- FAD: symbol species_29; initial 0; CHEBI:16238
- SDHAF1: symbol species_30; initial 0; Ensembl ENSG00000205138

Reactions
1. id26439 (biochemical reaction): b3859 + SDHAF3 (species_22) => cc57d
2. id26438 (biochemical reaction): cc57d => e4574
3. id26437 (biochemical reaction): ca5c2 => e4574 + SDHAF4 (species_15)
4. id26442 (biochemical reaction): e4574 => a707f
5. id26436 (biochemical reaction): FAD => a6bf1
6. id26432 (biochemical reaction): a5160 => a707f
7. id26433 (biochemical reaction): a6bf1 + SDHAF4 (species_15) => ca5c2 + SDHAF2 (species_19)

This is Mitochondrial complex II assembly (SBML model, repository wikipathways/sr24-curation).

Publication: PMID 30030361

Complex II or succinate dehydrogenase (quinone) is shared between the TCA cycle and the ETC. It has no proton pumping activity. It is composed of four subunits encoded by nDNA. Two subunits are hydrophillic, SDHA and SDHB, and two subunits are hydrophobic: SDHC and SDHD. Complex II assembly occurs through the independent maturation of these subunits mediated by subunit-specific chaperones.